Fluorides
Danio rerio, Comparative Toxicogenomics Database, MeSH D005459

Interactions in context:
- [[Arsenic Trioxide results in increased abundance of Arsenic] co-treated with [Sodium Fluoride results in increased abundance of Fluorides]] results in increased activity of CAT protein (PMID 31195325)
- [Sodium Fluoride results in increased abundance of Fluorides] which results in increased activity of CAT protein (PMID 31195325)
- [[Arsenic Trioxide results in increased abundance of Arsenic] co-treated with [Sodium Fluoride results in increased abundance of Fluorides]] results in increased expression of GPX1A mRNA (PMID 31195325)
- [Sodium Fluoride results in increased abundance of Fluorides] which results in increased expression of GPX1A mRNA (PMID 31195325)
- [[Arsenic Trioxide results in increased abundance of Arsenic] co-treated with [Sodium Fluoride results in increased abundance of Fluorides]] results in decreased expression of KEAP1A mRNA (PMID 31195325)
- [Sodium Fluoride results in increased abundance of Fluorides] which results in decreased expression of KEAP1A mRNA (PMID 31195325)
- [[Arsenic Trioxide results in increased abundance of Arsenic] co-treated with [Sodium Fluoride results in increased abundance of Fluorides]] affects the expression of NFE2L2A mRNA (PMID 31195325)
- [[Arsenic Trioxide results in increased abundance of Arsenic] co-treated with [Sodium Fluoride results in increased abundance of Fluorides]] affects the expression of NFE2L2A protein (PMID 31195325)
- [Sodium Fluoride results in increased abundance of Fluorides] which affects the expression of NFE2L2A mRNA (PMID 31195325)
- [Sodium Fluoride results in increased abundance of Fluorides] which results in increased expression of NFE2L2A protein (PMID 31195325)
- [[Arsenic Trioxide results in increased abundance of Arsenic] co-treated with [Sodium Fluoride results in increased abundance of Fluorides]] affects the expression of NQO1 mRNA (PMID 31195325)
- [Sodium Fluoride results in increased abundance of Fluorides] which results in increased expression of NQO1 mRNA (PMID 31195325)
- [[Arsenic Trioxide results in increased abundance of Arsenic] co-treated with [Sodium Fluoride results in increased abundance of Fluorides]] affects the expression of SOD1 mRNA (PMID 31195325)
- [Sodium Fluoride results in increased abundance of Fluorides] which affects the expression of SOD1 mRNA (PMID 31195325)
- [[Arsenic Trioxide results in increased abundance of Arsenic] co-treated with [Sodium Fluoride results in increased abundance of Fluorides]] results in decreased expression of SOD2 mRNA (PMID 31195325)
- [Sodium Fluoride results in increased abundance of Fluorides] which affects the expression of SOD2 mRNA (PMID 31195325)

Effects on cell and tissue processes:
- [[Arsenic Trioxide results in increased abundance of Arsenic] co-treated with [Sodium Fluoride results in increased abundance of Fluorides]] results in increased apoptotic chromosome condensation, in Hepatocytes (PMID 31195325)
- [Sodium Fluoride results in increased abundance of Fluorides] which results in increased apoptotic chromosome condensation, in Hepatocytes (PMID 31195325)
- [[Arsenic Trioxide results in increased abundance of Arsenic] co-treated with [Sodium Fluoride results in increased abundance of Fluorides]] affects glutathione metabolic process, in Liver (PMID 31195325)
- [[[Arsenic Trioxide results in increased abundance of Arsenic] co-treated with [Sodium Fluoride results in increased abundance of Fluorides]] affects glutathione metabolic process] which results in decreased abundance of Glutathione, in Liver (PMID 31195325)
- [Sodium Fluoride results in increased abundance of Fluorides] which affects glutathione metabolic process, in Liver (PMID 31195325)
- [[Sodium Fluoride results in increased abundance of Fluorides] which affects glutathione metabolic process] which results in decreased abundance of Glutathione, in Liver (PMID 31195325)
- [[Arsenic Trioxide results in increased abundance of Arsenic] co-treated with [Sodium Fluoride results in increased abundance of Fluorides]] affects lipid catabolic process, in Liver (PMID 31195325)
- [[[Arsenic Trioxide results in increased abundance of Arsenic] co-treated with [Sodium Fluoride results in increased abundance of Fluorides]] affects lipid catabolic process] which results in increased abundance of Glutathione, in Liver (PMID 31195325)
- [Sodium Fluoride results in increased abundance of Fluorides] which affects lipid catabolic process, in Liver (PMID 31195325)
- [[Sodium Fluoride results in increased abundance of Fluorides] which affects lipid catabolic process] which results in increased abundance of Malondialdehyde, in Liver (PMID 31195325)
- [[Arsenic Trioxide results in increased abundance of Arsenic] co-treated with [Sodium Fluoride results in increased abundance of Fluorides]] affects reactive oxygen species metabolic process, in Hepatocytes, Intracellular Space (PMID 31195325)
- [[[Arsenic Trioxide results in increased abundance of Arsenic] co-treated with [Sodium Fluoride results in increased abundance of Fluorides]] affects reactive oxygen species metabolic process] which results in increased abundance of Reactive Oxygen Species, in Hepatocytes, Intracellular Space (PMID 31195325)
- [Sodium Fluoride results in increased abundance of Fluorides] which affects reactive oxygen species metabolic process, in Hepatocytes, Intracellular Space (PMID 31195325)
- [[Sodium Fluoride results in increased abundance of Fluorides] which affects reactive oxygen species metabolic process] which results in increased abundance of Reactive Oxygen Species, in Hepatocytes, Intracellular Space (PMID 31195325)
- [[Arsenic Trioxide results in increased abundance of Arsenic] co-treated with [Sodium Fluoride results in increased abundance of Fluorides]] results in increased vacuole organization, in Hepatocytes (PMID 31195325)
- [Sodium Fluoride results in increased abundance of Fluorides] which results in increased vacuole organization, in Hepatocytes (PMID 31195325)
